MNXR170918: reaction in the MetaNetX namespace

Reaction: L-asparaginyl-[protein] (MNXM1090565) + H2O (WATER) = L-aspartyl-[protein] (MNXM1091330) + NH4(+) (MNXM729302)
Not balanced or not checked.

The same reaction in each source database:
- Rhea 57416: L-asparaginyl-[protein] + H2O = L-aspartyl-[protein] + NH4(+)
